two-component system, OmpR family, sensor histidine kinase PrrB
KEGG ortholog K07655
Symbol: prrB
EC: 2.7.13.3

Pathways
* Two-component system (map02020)

Functional classification
* KEGG Orthology (KO) > Brite Hierarchies > Protein families: metabolism > Protein kinases
* KEGG Orthology (KO) > Brite Hierarchies > Protein families: signaling and cellular processes > Two-component system
* Enzymes > 2. Transferases > 2.7  Transferring phosphorus-containing groups > 2.7.13  Protein-histidine kinases > 2.7.13.3  histidine kinase
* Protein kinases > Histidine kinases > OmpR family
* Two-component system > OmpR family > PrrB-PrrA (intracellular multiplication)

Genes in model organisms
* Mycobacterium tuberculosis H37Rv: prrB

Cross-references
* COG: COG0642
* GO: 0000155

References
* Ewann F et al. Transient requirement of the PrrA-PrrB two-component system for early intracellular multiplication of Mycobacterium tuberculosis. Infect Immun 70:2256-63 (2002) doi:10.1128/IAI.70.5.2256-2263.2002
